FMN regulon
Macrococcus caseolyticus JCSC5402, RegPrecise 3

Biological process: Riboflavin biosynthesis
Effector: Flavin mononucleotide
Regulator family: RF00050
Regulog: FMN - Staphylococcaceae
Regulator type: RNA regulatory element
Size: 5 genes in 2 operons
Method: comparative genomics reconstruction; positions are relative to the first gene's start codon

Regulated operons:
Operon ribU
  Element: AGGTTTTCCTCCTCT... at -42 (score 109.5)
  ribU (MCCL_1136): Substrate-specific component RibU of riboflavin ECF transporter
Operon ribD-ribE-ribBA-ribH
  Element: AGGACACCATTAAGC... at -138 (score 112.4)
  ribD (MCCL_1455): Diaminohydroxyphosphoribosylaminopyrimidine deaminase (EC 3.5.4.26) / 5-amino-6-(5-phosphoribosylamino)uracil reductase (EC 1.1.1.193)
  ribE (MCCL_1454): Riboflavin synthase alpha chain (EC 2.5.1.9)
  ribBA (MCCL_1453): 3,4-dihydroxy-2-butanone 4-phosphate synthase / GTP cyclohydrolase II (EC 3.5.4.25)
  ribH (MCCL_1452): 6,7-dimethyl-8-ribityllumazine synthase (EC 2.5.1.9)
